Text mining of the figure suggests these Homo sapiens genes: CACNB1, CACNB3, COL4A1, TNC, PTK2, PLCE1, PLCG1, ITGAV, PLCB2, ITGA11, ITGA1, IL4R, ITGA3, COMP, ITGA7, IL2RG, NRAS, CRKL, THBS3, SPP1, COL6A2, TLN1, KRAS, VWF, COL4A2, PLCB3, PLCD3, ITGB1, GNA13, TNXB, COL1A2, SRC, PLCD1, ITGB4, ITGA9, IL10RA, AKT1, SV2B, CSF3R, PPP2R3B, AKT2, PHLPP1, AKT3, COL6A1, THBS4, LAMA3, CHAD, LAMB1, CD44, ITGB3, TLN2, LAMA2, PF4, IFNAR2, IL11RA, IL6R, OSMR, IL10RB, IFNGR2, IL13RA1, IFNAR1, ACTG1, LAMB2, FN1, THBS2, ACTB, HRAS, FERMT3, THBS1, PLCG2, COL1A1, COL6A3, ITGA10, CSF2RB, LIFR, IFNGR1, IL3RA, CRK, WNT11, BCAR1, RXRA, ADIPOR2, ADIPOQ, ADIPOR1, NOTCH2, SFRP2, RXRB, NOTCH3, NOTCH4, CPT1A, SORBS1, ACSL3, ACSL1, SLC27A1, PPARG, FABP4, PCK2, NR1H3, CD36, AKT1S1, PTPN1, PIK3CA, INSR, IKBKB, MAPK9, PIK3R5, SOCS3, LRP6, SFRP1, PIK3R2, FZD4, LYN, SOST, HCK, PTPRF, ERBB2, DVL1, DVL2, DVL3, NTRK2, IRS2, GRB2, MTOR, WNT5B, SFRP4, CHUK, JAK2, SHC2, PIK3R1, RPTOR, PDGFRB, SIRT1, IKBKG, PIK3CD, PIK3CB, NGFR, TEK, SYK, SOS2, RAC1, ACSL4, CYP27A1, SCD, SLC27A4, LPL, FGF2, CSF1, CDC42, FLT1, FGFR1, EGFR, NGEF, TGFBR1, EFNA1, LTBP1, VEGFA, VEGFB, PDGFC, FGF7, PGF, PDGFD, RAC2, SMAD2, RHOA, PDGFB, TGFB2, SHC1, RASA1, KITLG, TGFBR2, SMAD3, SMAD6

Caption: PPAR-γ signaling is key driver of the diffuse-myeloid pathotype while Wnt/Notch signaling pathways characterize the pauci-immune fibroid pathotype. A Network of unique active interactions in the diffuse-myeloid pathotype. Cluster DM1. Extracellular matrix genes for focal adhesion (75.6% enrichment). Cluster DM2. Cluster of PPAR signaling pathway (78.6% enrichment). B Network of unique active interactions in the pauci-immune fibroid pathotype. Cluster PF1. Group of focal adhesion genes comprising collagens, integrins and laminins (93.3% enrichment). Cluster PF2. Cluster of genes of the Ras signaling pathway (76.6% enrichment). Cluster PF3. Clusters of Notch-, Wnt- and TGF-beta signaling (95.8% enrichment). Cluster PF4. Cytokine-cytokine interaction of pro-inflammatory genes (100% enrichment) Cluster PF5. Vescular permeability genes (57.1% enrichment). C Correlation plots showing differential gene-gene correlations with interactions associated with pathotype. Statistical analysis by robust linear regression model. p-value of the gene to pathotype interacting term is shown. Regression plot of ITGAV and LAMA3, WNT11 and SFRP2 in different pathotypes
Paper: Network analysis of synovial RNA sequencing identifies gene-gene interactions predictive of response in rheumatoid arthritis. Elisabetta Sciacca, et al. Arthritis Res Ther. 2022;24:166. PMC9275048, F2
Pathway figure: Network analysis of synovial RNA sequencing identifies gene-gene interactions predictive of response in rheumatoid arthritis
